MNXR205231: reaction in the MetaNetX namespace

Reaction: glutathione disulfide (MNXM1371191) + 5R-HETE (MNXM488526) + H2O (WATER) = H(+) (MNXM1) + 2 glutathione (MNXM490899) + (5S)-hydroperoxy-(6E,8Z,11Z,14Z)-eicosatetraenoate (MNXM730648)
Mass and charge balanced.
Compounds:
- glutathione disulfide (MNXM1371191; chebi:58297), C20H30N6O12S2, charge -2, SMILES [NH3+][C@@H](CCC(=O)N[C@@H](CSSC[C@H](NC(=O)CC[C@H]([NH3+])C(=O)[O-])C(=O)NCC(=O)[O-])C(=O)NCC(=O)[O-])C(=O)[O-]
- 5R-HETE (MNXM488526; chebi:165284), C20H32O3, charge 0, SMILES CCCCC/C=C\C/C=C\C/C=C\C=C\[C@H](O)CCCC(=O)O
- H2O (WATER; mnx:WATER), H2O, charge 0, SMILES [H]O[H]
- H(+) (MNXM1; mnx:PROTON), H, charge 1, SMILES [H+]
- glutathione (MNXM490899; chebi:57925), C10H16N3O6S, charge -1, SMILES [NH3+][C@@H](CCC(=O)N[C@@H](CS)C(=O)NCC(=O)[O-])C(=O)[O-]
- (5S)-hydroperoxy-(6E,8Z,11Z,14Z)-eicosatetraenoate (MNXM730648; chebi:57450), C20H31O4, charge -1, SMILES CCCCC/C=C\C/C=C\C/C=C\C=C\[C@H](CCCC(=O)[O-])OO

The same reaction in each source database:
- VMH HMR_0960: 5(S)-HPETE(1-) + 2 Reduced glutathione => Water + Oxidized glutathione + 5(S)-HETE
- VMH HMR_0963: 2 Reduced glutathione + 5(S)-HPETE(1-) => Water + Oxidized glutathione + 5(S)-HETE
